Pathway figure: Statins in lung cancer
Paper: The role of statins in lung cancer. Fatemeh Amin, et al. Arch Med Sci. 2022;18(1):141-152. PMC8826694, F2

Caption: The most important effects of statins on lung cancer: inhibiting 3-hydroxy-3-methylglutaryl coenzyme A (HMG-CoA) reductase, stopping the mevalonate production from HMG-CoA and reducing mevalonate level, inhibiting myocardial Rac1-GTPase activity in order to suppress the NADPH oxidase activity and ROS generation. Also statins are inhibitors of farnesyltransferase (FT) proteins, RAF/ERK and AKT pathways, inhibitors of the EGFR and anti-apoptotic protein Mcl-1 in animals and humans. Additionally, they have effects on cellular energy homeostasis by inducing LKB1 and AMPK activation, and by inducing p53 pathway and G1 cell cycle arrest, which prevents DNA damage
